Pathway: L-methionine biosynthesis via salvage pathway
Organism: Synechococcus sp. (strain CC9605)

Class: Amino-acid biosynthesis

Sub-pathway: L-methionine from S-methyl-5-thio-alpha-D-ribose 1-phosphate
Step 1 of 6: Methylthioribose-1-phosphate isomerase, gene mtnA (Syncc9605_0491), UniProt Q3AMB7, EC 5.3.1.23
  5-(methylsulfanyl)-alpha-D-ribose 1-phosphate = 5-(methylsulfanyl)-D-ribulose 1-phosphate [RHEA:19989]
  Evidence for the pathway: by sequence model
Step 3 of 6: Enolase-phosphatase E1, gene mtnC (Syncc9605_0489), UniProt Q3AMB9, EC 3.1.3.77
  5-methylsulfanyl-2,3-dioxopentyl phosphate + H2O = 1,2-dihydroxy-5-(methylsulfanyl)pent-1-en-3-one + phosphate [RHEA:21700]
  Cofactors: Mg(2+)
  Function: Bifunctional enzyme that catalyzes the enolization of 2,3-diketo-5-methylthiopentyl-1-phosphate (DK-MTP-1-P) into the intermediate 2-hydroxy-3-keto-5-methylthiopentenyl-1-phosphate (HK-MTPenyl-1-P), which is then dephosphorylated to form the acireductone 1,2-dihydroxy-3-keto-5-methylthiopentene (DHK-MTPene).
  Evidence for the pathway: by sequence model
Step 4 of 6: Enolase-phosphatase E1, gene mtnC (Syncc9605_0489), UniProt Q3AMB9, EC 3.1.3.77
  5-methylsulfanyl-2,3-dioxopentyl phosphate + H2O = 1,2-dihydroxy-5-(methylsulfanyl)pent-1-en-3-one + phosphate [RHEA:21700]
  Cofactors: Mg(2+)
  Function: Bifunctional enzyme that catalyzes the enolization of 2,3-diketo-5-methylthiopentyl-1-phosphate (DK-MTP-1-P) into the intermediate 2-hydroxy-3-keto-5-methylthiopentenyl-1-phosphate (HK-MTPenyl-1-P), which is then dephosphorylated to form the acireductone 1,2-dihydroxy-3-keto-5-methylthiopentene (DHK-MTPene).
  Evidence for the pathway: by sequence model
Step 5 of 6: Acireductone dioxygenase, gene mtnD (Syncc9605_2021), UniProt Q3AI20, EC 1.13.11.54, 1.13.11.53
  1,2-dihydroxy-5-(methylsulfanyl)pent-1-en-3-one + O2 = 3-(methylsulfanyl)propanoate + CO + formate + 2 H(+) [RHEA:14161]
  1,2-dihydroxy-5-(methylsulfanyl)pent-1-en-3-one + O2 = 4-methylsulfanyl-2-oxobutanoate + formate + 2 H(+) [RHEA:24504]
  Cofactors: Fe(2+), Ni(2+)
  Evidence for the pathway: by sequence model
